# Mot1p complex
Organism: Saccharomyces cerevisiae S288C
Source: CYC2008 curated catalogue

Subunits:
1. MOT1
2. SPT15

Method: Reconstituted Complex
References: PMID 12805227